Phosphatidylglycerol (1-(11Z)-octadecenoyl,2-hexadecanoyl, 18:1(11Z)/16:0) (cpd30483) in ModelSEED biochemistry

Formed in:
- H2O [inside] + ATP [inside] + Phosphatidylglycerol (1-(11Z)-octadecenoyl,2-hexadecanoyl, 18:1(11Z)/16:0) [inside] => ADP [inside] + Phosphate [inside] + H+ [inside] + Phosphatidylglycerol (1-(11Z)-octadecenoyl,2-hexadecanoyl, 18:1(11Z)/16:0) [outside] (rxn34442)
- H2O + Phosphatidylglycerophosphate (1-(11Z)-octadecenoyl,2-hexadecanoyl, 18:1(11Z)/16:0) <=> Phosphate + 2 H+ + Phosphatidylglycerol (1-(11Z)-octadecenoyl,2-hexadecanoyl, 18:1(11Z)/16:0) (rxn35173)
Consumed in:
- 4 NADPH + O2 + Oxidizedferredoxin + Phosphatidylglycerol (1-(11Z)-octadecenoyl,2-hexadecanoyl, 18:1(11Z)/16:0) <=> 2 H2O + 4 NADP + Reducedferredoxin + Phosphatidylglycerol (1-(11Z)-octadecenoyl,2-(3E)-hexadecenoyl, 18:1(11Z)/16:1(3E)) (rxn35169)